# 3-Deoxy-D-manno-octulosonyl-lipid IV(A)
KEGG compound C06024
Also called: KDO-lipid IV(A); 3-Deoxy-D-manno-octulosonyl-2',3',2',3'-tetrakis(beta-hydroxymyristoyl)-D-glucosaminyl-1,6-beta-D-glucosamine 1,4'-bisphosphate; alpha-Kdo-(2->6)-[lipid IVA]

## Properties
- Formula: C76H142N2O30P2
- Exact mass: 1624.9123
- Mol weight: 1625.88

## Reactions
- 2,3,2'3'-Tetrakis(3-hydroxytetradecanoyl)-D-glucosaminyl-1,6-beta-D-glucosamine 1,4'-bisphosphate + CMP-3-deoxy-D-manno-octulosonate <=> 3-Deoxy-D-manno-octulosonyl-lipid IV(A) + CMP (R04658, EC 2.4.99.12)
- 3-Deoxy-D-manno-octulosonyl-lipid IV(A) + CMP-3-deoxy-D-manno-octulosonate <=> KDO2-lipid IVA + CMP (R05074, EC 2.4.99.13)
- 3-Deoxy-D-manno-octulosonyl-lipid IV(A) + ATP <=> 4-O-Phospho-alpha-Kdo-(2->6)-lipid IVA + ADP (R09767, EC 2.7.1.166)

## Pathways
- Lipopolysaccharide biosynthesis (map00540)
- Metabolic pathways (map01100)

## Modules
- KDO2-lipid A biosynthesis, Raetz pathway, LpxL-LpxM type (M00060)

## Classification
- Lipids > SL  Saccharolipids > SL02 Acylaminosugar glycans

## Comment
- Same as: G11161

## Cross-references
- PubChem: 8296
- ChEBI: 27439
- J-GLOBAL: J2.760.943K
